Caption: Generation and reduction of reactive oxygen species. SOD: Superoxide dismutase; APX: Ascorbate peroxidase; MDAR: MDA reductase; DHAR: DHA reductase; GLR: Glutaredoxin; GR: Glutathion reductase; CAT: Catalase; PrxR: Peroxiredoxin; Trx: Thioredoxin; NADPH: Nicotinamide adenine dinucleotide phosphate; ASB: ascorbate; MDA: Monodehydroascorbate; NAD, NADH: Nicotinamide adenine dinucleotide; GSSR: Oxidized glutathione; GSH: Reduced glutathione; DHA: Dehydroascrobate. This pathway is referenced by Miller et al. ([]) . Red and green colors indicate up- and down-regulation of gene expression, respectively. The number represents the log 2 ratio (signal intensity of the treated sample/signal intensity of the control sample).
Paper: Gene response in rice plants treated with continuous fog influenced by pH, was similar to that treated with biotic stress. Kouji Satoh, et al. Rice (N Y). 2014;7(1):10-10. PMC4077630, F2
Pathway figure: Generation and reduction of reactive oxygen species
